A KEGG ortholog group

Reactions catalysed
* Thiosulfate + 5 H2O + 8 Ferricytochrome c <=> 2 Sulfate + 8 Ferrocytochrome c + 10 H+ (R10151)

Pathways
* Sulfur metabolism (map00920)
* Metabolic pathways (map01100)
* Microbial metabolism in diverse environments (map01120)
* Sulfur cycle (map01320)

Modules
* Sulfur oxidation, SOX system, thiosulfate => sulfate (M00595)

This ortholog is sulfur-oxidizing protein SoxZ.
KEGG ortholog K17227
Symbol: soxZ

References
* Falkenby LG et al. Quantitative proteomics of Chlorobaculum tepidum: insights into the sulfur metabolism of a phototrophic green sulfur bacterium. FEMS Microbiol Lett 323:142-50 (2011) doi:10.1111/j.1574-6968.2011.02370.x
* Ogawa T et al. SoxAX binding protein, a novel component of the thiosulfate-oxidizing multienzyme system in the green sulfur bacterium Chlorobium tepidum. J Bacteriol 190:6097-110 (2008) doi:10.1128/JB.00634-08
